Curated chemical-gene interactions, Comparative Toxicogenomics Database
Organism: Canis lupus familiaris

Effects on cell and tissue processes:
- the compound inhibits the reaction [Adenosine Triphosphate results in increased vasodilation], in Coronary Vessels, Arteries (PMID 9369346)

Compound: Cibacron Blue F 3GA (MeSH C012842)
